Synechococcus elongatus PCC 7942: enzymatic reactions outside pathways, EC 1.13

Source: SynelCyc

Reactions:
- all-trans-β-carotene + oxygen => 2 all-trans-retinal (EC 1.13.11.63; RXN-13374)
   enzyme: Beta-carotene 15,15'-dioxygenase, encoded by bcmo1 (SYNPCC7942_0196)
